Regulator: RHOH
Type: protein
Organism: Homo sapiens
Identifier: Q15669
Protein name: Rho-related GTP-binding protein RhoH

Targets:
- RHOH up-regulates the activity of ZAP70 by binding. PMID 17028588
- RHOH down-regulates the activity of RAC1 by relocalization. PMID 18089848